intermediate-methylzymosterol-II (cpd15213) in ModelSEED biochemistry

formula C28H44O, charge 0, mass 396.0

Synonyms: 4-Methylzymosterol intermediate 2

BiGG 4mzym_int2

Formed in:
- NAD + intermediate-methylzymosterol-I <=> NADH + CO2 + intermediate-methylzymosterol-II (rxn09626)
- intermediate-methylzymosterol-I <=> CO2 + H+ + intermediate-methylzymosterol-II (rxn12914)
Consumed in:
- NADPH + H+ + intermediate-methylzymosterol-II <=> NADP + 4-methylzymosterol (rxn12916)